alborixin
Mus musculus, Comparative Toxicogenomics Database, MeSH C012708

Effects on cell and tissue processes:
- alborixin results in decreased cell population proliferation, in Nervous System, Cell Line, Tumor (PMID 27378626)
